Phosphatidylethanolamine biosynthesis in Bacillus anthracis

Class: Phospholipid metabolism

Sub-pathway: phosphatidylethanolamine from CDP-diacylglycerol
Step 2 of 2: Phosphatidylserine decarboxylase proenzyme, gene psd (BA_4565), UniProt Q81LP7, EC 4.1.1.65
  a 1,2-diacyl-sn-glycero-3-phospho-L-serine + H(+) = a 1,2-diacyl-sn-glycero-3-phosphoethanolamine + CO2 [RHEA:20828]
  Cofactors: pyruvate
  Location: Cell membrane; Peripheral membrane protein
  Evidence for the pathway: by sequence model
